Curated chemical-gene interactions, Comparative Toxicogenomics Database
Organism: Homo sapiens

Interactions in context:
- the compound inhibits the reaction [erastin results in increased expression of ACSL4 protein] (PMID 38670420)
- the compound inhibits the reaction [erastin results in increased expression of ATF4 protein] (PMID 38670420)
- the compound inhibits the reaction [Tunicamycin results in increased expression of ATF4 protein] (PMID 38670420)
- the compound inhibits the reaction [erastin results in increased expression of CHAC1 protein] (PMID 38670420)
- the compound inhibits the reaction [erastin results in increased expression of DDIT3 protein] (PMID 38670420)
- the compound inhibits the reaction [Tunicamycin results in increased expression of DDIT3 protein] (PMID 38670420)
- the compound inhibits the reaction [erastin results in increased expression of EIF2AK3 protein] (PMID 38670420)
- the compound inhibits the reaction [Tunicamycin results in increased phosphorylation of EIF2AK3 protein] (PMID 38670420)
- the compound inhibits the reaction [erastin results in increased expression of and results in increased phosphorylation of EIF2S1 protein] (PMID 38670420)
- the compound inhibits the reaction [Tunicamycin results in increased expression of EIF2S1 protein] (PMID 38670420)
- the compound inhibits the reaction [Tunicamycin results in decreased expression of FTH1 protein] (PMID 38670420)
- the compound inhibits the reaction [Tunicamycin results in decreased expression of GPX4 protein] (PMID 38670420)

Effects on cell and tissue processes:
- the compound inhibits the reaction [[erastin affects glutathione metabolic process] which results in decreased abundance of Glutathione], in Kidney Tubules, Proximal, Cells, Cultured (PMID 38670420)
- the compound inhibits the reaction [erastin results in increased positive regulation of ferroptosis], in Kidney Tubules, Proximal, Cells, Cultured (PMID 38670420)
- the compound inhibits the reaction [[erastin affects reactive oxygen species metabolic process] which results in increased abundance of Reactive Oxygen Species], in Kidney Tubules, Proximal, Cells, Cultured (PMID 38670420)

Compound: leonurine (MeSH C013587)
